Kinetic measurements of one enzymatic reaction
Homo sapiens: Serine endopeptidases (EC 3.4.21).
  forward direction; rate law Michaelis-Menten; recombinant; pH 7.3, 37 °C; kcat 0.6383 s^-1, concentration(unknown compound) 1.2e-08 M, kcat/Km(Phe-Ser-Arg-7-Amino-4-methylcoumarin) 1557 M^-1 s^-1, concentration(Phe-Ser-Arg-7-Amino-4-methylcoumarin) 6e-05 to 0.003 M, Km(Phe-Ser-Arg-7-Amino-4-methylcoumarin) 0.00041 ± 4e-05 M

Reaction: H2O + Phe-Ser-Arg-7-Amino-4-methylcoumarin <-> Phe-Ser-Arg + 7-Amino-4-methylcoumarin (SABIO-RK)